The nuclear signaling pathway of RIP-mediated EpCAM
Regulation of the Function and Expression of EpCAM. Di Xiao, et al. Biomedicines. 2024 May;12(5). PMC11117676, F2

Schematic of the nuclear signaling pathway of RIP-mediated EpCAM. Initially, it is still unclear how the EpCAM dimer dissociates into monomers, which undergoes two-step enzymatic cleavage by RIP, resulting in a functional intracellular EpICD fragment. This fragment subsequently complexes with FHL2 and β-catenin and enters the nucleus to form a nuclear signaling complex with transcription factor LEF1. Finally, the nuclear signaling complex binds to the promoter of target genes to initiate transcription

Automatic matches of the figure's words to Homo sapiens gene names (unchecked): EPCAM, BACE1, LEF1, FHL2
